An enzyme

[Reaction]
* protochlorophyllide a + NADP+ = 3,8-divinyl protochlorophyllide a + NADPH + H+

[Reactions in KEGG]
* Divinyl chlorophyllide a + NADPH + H+ <=> Chlorophyllide + NADP+ (R06272)
* Divinylprotochlorophyllide + NADPH + H+ <=> Protochlorophyllide + NADP+ (R06896)

[Substrates]
* protochlorophyllide a; NADP+

[Products]
* 3,8-divinyl protochlorophyllide a; NADPH; H+

[Pathways]
* Porphyrin metabolism (map00860)
* Metabolic pathways (map01100)
* Biosynthesis of secondary metabolites (map01110)

This enzyme is 3,8-divinyl protochlorophyllide a 8-vinyl-reductase (NADPH).
EC 1.3.1.75
Class: Oxidoreductases > Acting on the CH-CH group of donors > With NAD+ or NADP+ as acceptor
Systematic name: protochlorophyllide-a:NADP+ C-81-oxidoreductase
Also called: DVR (gene name); bciA (gene name); [4-vinyl]chlorophyllide a reductase; 4VCR; chlorophyllide-a:NADP+ oxidoreductase; divinyl chlorophyllide a 8-vinyl-reductase; plant-type divinyl chlorophyllide a 8-vinyl-reductase

[Comment]
* The enzyme, found in higher plants, green algae, and some phototrophic bacteria, is involved in the production of monovinyl versions of (bacterio)chlorophyll pigments from their divinyl precursors. It can also act on 3,8-divinyl chlorophyllide a. cf. EC 1.3.7.13, 3,8-divinyl protochlorophyllide a 8-vinyl-reductase (ferredoxin).

[Orthologs]
* divinyl chlorophyllide a 8-vinyl-reductase (DVR, K19073): Arabidopsis PCB2

[History]
* EC 1.3.1.75 created 2003, modified 2016

[References]
* Tripathy BC and Rebeiz CA. Chloroplast Biogenesis 60 : Conversion of Divinyl Protochlorophyllide to Monovinyl Protochlorophyllide in Green(ing) Barley, a Dark Monovinyl/Light Divinyl Plant Species. Plant Physiol 87:89-94 (1988) PMID:16666133
* Parham R and Rebeiz CA. Chloroplast biogenesis: [4-vinyl] chlorophyllide a reductase is a divinyl chlorophyllide a-specific, NADPH-dependent enzyme. Biochemistry 31:8460-4 (1992) PMID:1390630
* Parham R and Rebeiz CA. Chloroplast biogenesis 72: a [4-vinyl]chlorophyllide a reductase assay using divinyl chlorophyllide a as an exogenous substrate. Anal Biochem 231:164-9 (1995) PMID:8678296
* Kolossov VL and Rebeiz CA. Chloroplast biogenesis 84: solubilization and partial purification of membrane-bound [4-vinyl]chlorophyllide a reductase from etiolated barley leaves. Anal Biochem 295:214-9 (2001) PMID:11488624
* Nagata N et al. Identification of a vinyl reductase gene for chlorophyll synthesis in Arabidopsis thaliana and implications for the evolution of Prochlorococcus species. Plant Cell 17:233-40 (2005) PMID:15632054
* Chew AG and Bryant DA. Characterization of a plant-like protochlorophyllide a divinyl reductase in green sulfur bacteria. J Biol Chem 282:2967-75 (2007) PMID:17148453
